Candidate Homo sapiens genes, from OCR of the figure and alias matching: ZNRF3, RNF43, LGR4, LGR5, LGR6, USP42

Caption: When bound to RSPO and LGR, RNF43/ZNRF3 are removed from the cell surface as a result of auto‐ubiquitination and endocytosis, inhibiting the E3 ligase activity. USP42 counteracts R/Z auto‐ubiquitination, stabilizing their levels on the plasma membrane. Consequently, R/Z are available to inhibit WNT signalling by promoting FZD ubiquitination and endo‐lysosomal degradation. CK1 phosphorylates R/Z cytoplasmic tail, enhancing its anti‐WNT activity. DVL bridges R/Z to FZD, allowing downregulation of the WNT receptors.
Paper: Ub and Dub of RNF43/ZNRF3 in the WNT signalling pathway. Gabriele Colozza, et al. EMBO Rep. 2021 May 5;22(5):e52970. PMC8097353, F1
Pathway figure: Deubiquitinating enzyme USP42 stabilizes RNF43/ZNRF3 at the plasma membrane
